Organism: Homo sapiens

Receptors in cell-cell communication lists:
[this ligand] (T-lymphocyte surface antigen Ly-9): listed by ConnectomeDB2025, ICELLNET v2, connectomeDB2020; plasma membrane ligand; PMID 16365421, 15905546
TNFRSF17 (Tumor necrosis factor receptor superfamily member 17): listed by NicheNet v2

Ligand: LY9
Protein name: T-lymphocyte surface antigen Ly-9